Pathway figure: Proposed signalling pathways perturbed by 19 in MDA-MB-468 and PANC-1 cells
Paper: Novel Semi-Synthetic Cu (II)–Cardamonin Complex Exerts Potent Anticancer Activity against Triple-Negative Breast and Pancreatic Cancer Cells via Inhibition of the Akt Signaling Pathway. Md Shahadat Hossan, et al. Molecules. 2021 Apr;26(8):2166. PMC8069646, Figure 13
Text mining of the figure suggests these Homo sapiens genes: AKT2, AKT3, AKT1, MYC, MCL1, CASP1, CASP2, CASP8, CASP9, CASP14, CASP12, CASP3, CASP4, CASP5, CASP6, CASP7, CASP10, PARP1, PARP2, PARP3, TIPARP, PARP6, PARP8, PARP10, PARP15, PARP4, TNKS, PARP14, PARP16, PARP11, PARP12, TNKS2, PARP9

Caption: Schematic representation of the proposed signalling pathways perturbed by 19 in MDA-MB-468 and PANC-1 cells.
